Model depicting the role of the Ckk2-Cmk1 pathway in Ca2+response
Negative feedback regulation of calcineurin-dependent Prz1 transcription factor by the CaMKK-CaMK1 axis in fission yeast. Eugenia Cisneros-Barroso, et al. Nucleic Acids Res. 2014 Sep 2;42(15):9573-9587. PMC4150787, F9

Model depicting the role of the Ckk2-Cmk1 pathway in Ca2+response. An increase in intracellular Ca2+ levels results in activation of Ca2+/CaM-dependent proteins, including the phosphatase calcineurin (Ppb1) and the Ca2+/CaM-dependent kinases Cmk1 and Ckk2. Ppb1 dephosphorylates Prz1 leading to its nuclear translocation and activation of cmk1 gene transcription. In parallel, activation of Ckk2 phosphorylates and fully activates Cmk1 which phosphorylates and inactivates both; Cdc25 and Prz1, promoting their nuclear export.

Automatic matches of the figure's words to Homo sapiens gene names (unchecked): KRIT1, CDC25B, YWHAQ, CDC25A, CDC25C
